Uracil Degradation (MetaCyc pathway class)

ModelSEED biochemistry holds 12 reactions in this class.

Broader classes: Pyrimidine Nucleobase Degradation; Pyrimidine Nucleotide Degradation; Nucleoside and Nucleotide Degradation; Degradation/Utilization/Assimilation

Pathways whose reactions all fall in this class (3):
- uracil degradation I (reductive) (3 reactions)
- uracil degradation II (oxidative) (3 reactions)
- uracil degradation III (6 reactions)